MNXR135028: reaction in the MetaNetX namespace

Reaction: 2 5-Hydroxy-2-polyprenylphenol = O2 + 2 2-Polyprenylphenol
Not balanced or not checked.
Compounds:
- 5-Hydroxy-2-polyprenylphenol (MNXM726125; seedM:cpd12781)
- O2 (MNXM735438; chebi:15379), O2, charge 0, SMILES O=O
- 2-Polyprenylphenol (MNXM738039; seedM:cpd12780)

The same reaction in each source database:
- ModelSEED rxn05768: 2 5-Hydroxy-2-polyprenylphenol = O2 + 2 2-Polyprenylphenol
